Xyl-alpha(1,6)-Glc (cpd26019) in ModelSEED biochemistry

formula C11H20O10, charge 0, mass 312.0; SMILES OC1O[C@H](CO[C@H]2OC[C@@H](O)[C@H](O)[C@H]2O)[C@@H](O)[C@H](O)[C@H]1O; InChIKey QYNRIDLOTGRNML-OTBYALQMSA-N

Synonyms: isoprimeverose

MetaCyc CPD0-1202

Formed in:
- 3 H2O + XXXG xyloglucan oligosaccharide => beta-D-Glucose + 3 Xyl-alpha(1,6)-Glc (rxn17905, EC 3.2.1.120)
- 3 H2O + XXXG xyloglucan oligosaccharide => D-Glucose + 3 Xyl-alpha(1,6)-Glc (rxn46019, EC 3.2.1.120)
Consumed in:
- H2O + Xyl-alpha(1,6)-Glc <=> beta-D-Glucose + alpha-D-Xylose (rxn22870, EC 3.2.1.177)
- H2O + Xyl-alpha(1,6)-Glc <=> D-Glucose + alpha-D-Xylose (rxn42347, EC 3.2.1.177)